Possible role of MAPK pathway in ROS-induced melanocyte damage
Role of MAPK Pathways in the Pathogenesis of Vitiligo. Yuexi Liu, et al. Curr Issues Mol Biol. 2026 Jun;48(6). PMC13297630, F2

Possible role of MAPK pathway in ROS-induced melanocyte damage. (A) Under early or mild oxidative stress, MAPKs can protect melanocytes from ROS by activation of endogenous antioxidative defense system. (B) However, with long-term exposure to subcytotoxic oxidative stress, ROS induces the premature senescence of melanocytes through activation of p38 or ERK1/2. (C) With uncontrollable accumulation of ROS, oxidative stress eventually leads to melanocyte apoptosis through p38 or JNK. Meanwhile, activation of JNK also promotes immune destruction by mediating the presentation of autoantigens with APC cells. ROS, reactive oxygen species; Nrf2, nuclear factor erythroid 2-related factor; ARE, antioxidant responsive element; Keap1, Kelch-like ECH-associated protein 1; HO-1, heme oxygenase-1; NQO1, NAD(P)H quinone oxidoreductase 1; GST, glutathiones-transferase; SOD, superoxide dismutase; SASP, senescence-associated secretory phenotype; Cyt C, cytochrome; AB, apoptotic bodies; APC, antigen-presenting cell. Created in BioRender. Liu, C. (2026) https://BioRender.com/64bt5uu

Automatic matches of the figure's words to Homo sapiens gene names (unchecked): KEAP1, BAX, APC
